Organism: Mus musculus
Source: CORUM
Cell line: Fibroblast cells
Purification: coimmunoprecipitation; pull down
Reference: PMID 12773381

Subunits (3):
- Rabep1 (rabaptin, RAB GTPase binding effector protein 1): Rab GTPase-binding effector protein 1
- Ap1g1 (adaptor protein complex AP-1, gamma 1 subunit): AP-1 complex subunit gamma-1
- Ap1s1 (adaptor protein complex AP-1, sigma 1): AP-1 complex subunit sigma-1A

Complex: Rabep1-Ap1g1-Ap1s1 complex
Functions: recycling endosome membrane
